Curated chemical-gene interactions, Comparative Toxicogenomics Database
Organism: Canis lupus familiaris

Effects on cell and tissue processes:
- the compound analog results in increased suppression of viral release by host, in Madin Darby Canine Kidney Cells (PMID 33639165)
- the compound analog results in decreased viral release from host cell by cytolysis, in Madin Darby Canine Kidney Cells (PMID 33639165)

Compound: venglustat (MeSH C000608118)
